Text mining of the figure suggests these Homo sapiens genes: COPS6, ALDOA, CDH1, CDH2

Caption: Graphical abstract. By binding to and targeting COPS6, aberrantly expressed ALDOA promoted the EMT process and activated the ERK1/2 and P38 signaling pathways, ultimately accelerating CRC cell proliferation and metastasis
Paper: Aldolase A Promotes Colorectal Cancer Progression through Targeting COPS6 and Regulating MAPK Signaling Pathway. Ya Lu, et al. Dis Markers. 2023;2023(NA). PMC10344634, F10
Pathway figure: Graphical abstract
